Relations of Homo sapiens RPSAP31 in Comparative Toxicogenomics Database, through Pathway Commons

RPSAP31 is affected by 17beta-estradiol [PMID 20823114]; 5-azacytidine [PMID 20823114]; S-(1,2-dichlorovinyl)-L-cysteine [PMID 35811015]; bucladesine [PMID 20823114]; medroxyprogesterone acetate [PMID 20823114].